Immunomodulatory and anti-inflammatory effects of pectic oligosaccharides (POS)
The promise of pectic oligosaccharides as a novel sustainable additive in poultry production: A systematic review. Weiwei Wang, et al. Poult Sci. 2026 Jun;105(6). PMC13010901, F3

Immunomodulatory and anti-inflammatory effects of pectic oligosaccharides (POS). LPS, lipopolysaccharide; CD14, cluster of differentiation antigen 14; MD-2, myeloid differentiation protein 2; TLR4, Toll-like receptor 4; MyD88, myeloid differentiation antigen 88; TIRF, Toll/interleukin-1 receptor-domain-containing adapter-inducing interferon-β; TAK1, transforming growth factor-β-activated kinase 1; IKKs, inhibitor of NF-κB kinases; IκB, inhibitor of nuclear factor kappa B. LPS binds to the TLR4/MD2 receptor complex on the cell membrane with the assistance of the CD14. This binding triggers downstream signaling activation via the MyD88-dependent and TRIF-dependent pathways, which converge at the activation of the TAK1. The activated TAK1 further activates the IKK complex that can phosphorylate the inhibitory protein IkBα, leading to its ubiquitination and degradation. This process releases the NF-κB heterodimer (p50-p65), allowing the phosphorylated p65 subunit to translocate into the nucleus, subsequently initiating the transcription of inflammatory factors. POS may competitively inhibit the recognition of LPS by TLR4/MD2 receptor complex through binding to the accessory protein (such as MD2) of TLR4, thereby suppressing the activation of the downstream signalings and alleviating LPS-induced overproduction of inflammatory factors. POS alone may also mildly activate the TLR4/NF-κB pathway and promote the production of inflammatory factors, through moderately stimulating the accessory protein (such as MD2) of TLR4

Possible Homo sapiens genes, matched automatically to the figure's text: MYD88, CD14, TLR4
